One subsystem of RECON1, a genome-scale metabolic model of Homo sapiens: 11 reactions and 22 genes.

1. Histidase r, EC 4.3.1.3
   L-Histidine → Ammonium + Urocanate  (cytosol)
   Genes: HAL
   Rhea 21234, 21235; KEGG R01168; MetaNetX MNXR100639

2. Urocanase, EC 4.2.1.49
   H2O + Urocanate → 4-Imidazolone-5-propanoate  (cytosol)
   Genes: UROC1
   Rhea 13103, 13101; KEGG R02914; MetaNetX MNXR105150

3. Imidazolonepropionase, EC 3.5.2.7
   4-Imidazolone-5-propanoate + H2O → N-Formimidoyl-L-glutamate + H+  (cytosol)
   Rhea 23661, 23663; KEGG R02288; MetaNetX MNXR100896

4. Formimidoyltransferase cyclodeaminase, EC 4.3.1.4, 2.1.2.5
   N-Formimidoyl-L-glutamate + H+ + 5,6,7,8-Tetrahydrofolate → 5-Formiminotetrahydrofolate + L-Glutamate  (cytosol)
   Genes: FTCD or FTCD
   Rhea 15097, 15100; KEGG R02287; MetaNetX MNXR100281

5. Histidine decarboxylase, EC 4.1.1.22, 4.1.1.28
   H+ + L-Histidine → CO2 + Histamine extracellular  (cytosol)
   Genes: DDC or HDC
   Rhea 20843, 20841; KEGG R01167; MetaNetX MNXR100581

6. HISTASE, EC 1.4.3.22, 1.4.3.6
   H2O + Histamine extracellular + O2 → Hydrogen peroxide + Imidazole-4-acetaldehyde + Ammonium  (cytosol)
   Genes: AOC1 or AOC2 or AOC2
   Rhea 25627, 25628; KEGG R02150; MetaNetX MNXR95850

7. Imidazole acetaldeyde dehydrogenase, EC 1.2.1.3
   H2O + Imidazole-4-acetaldehyde + NAD+ → 2 H+ + Imidazole-4-acetate + NADH  (cytosol)
   Genes: ALDH9A1 or ALDH1A1 or ALDH1A2 or ALDH3A2 or ALDH7A1 or ALDH1A2 or ALDH1A2
   Rhea 31059, 31060; KEGG R04065; MetaNetX MNXR95745

8. S-Adenosyl-L-methionine:histamine N-tele-methyltransferase, EC 2.1.1.8
   S-Adenosyl-L-methionine + Histamine extracellular → S-Adenosyl-L-homocysteine + H+ + N-Methylhistamine  (cytosol)
   Genes: HNMT
   Rhea 19302, 19301; KEGG R02155; MetaNetX MNXR104271

9. N-Methylhistamine:oxygen oxidoreductase (deaminating)
   H2O + N-Methylhistamine + O2 → 3-Methylimidazole acetaldehyde + Hydrogen peroxide + Ammonium  (cytosol)
   Genes: AOC1 or AOC3 or AOC2 or AOC2
   MetaNetX MNXR101554

10. 3-Methylimidazole acetaldehyde:NAD+ oxidoreductase
   3-Methylimidazole acetaldehyde + H2O + NAD+ → 3-Methylimidazoleacetic acid + 2 H+ + NADH  (cytosol)
   Genes: ALDH1A3 or ALDH3A1 or MAOB or ALDH3B2 or ALDH3B1
   MetaNetX MNXR101326

11. Imidazole acetaldeyde dehydrogenase (mito), EC 1.2.1.3
   H2O + Imidazole-4-acetaldehyde + NAD+ → 2 H+ + Imidazole-4-acetate + NADH  (mitochondria)
   Genes: ALDH1B1 or ALDH2 or ALDH4A1 or ALDH4A1
   Rhea 31059, 31060; KEGG R04065; MetaNetX MNXR95745

Genes: FTCD, HAL, DDC, HDC, AOC1, AOC2, ALDH9A1, ALDH1A1, ALDH1A2, ALDH3A2, ALDH7A1, ALDH1B1, ALDH2, ALDH4A1, ALDH1A3, ALDH3A1, MAOB, ALDH3B2, ALDH3B1, AOC3, HNMT, UROC1

Subsystem: Histidine Metabolism